Curated chemical-gene interactions, Comparative Toxicogenomics Database
Organism: Homo sapiens

The compound results in increased activity of protein:
- CAT, GSR (PMID 9698089)
- GSS (PMID 11213483)

The compound results in increased expression of protein:
- CALCA, TAC1 (PMID 11804400)

Interactions in context:
- the compound inhibits the reaction [Tetradecanoylphorbol Acetate results in increased activity of [NFKB1 protein binds to RELA protein]] (PMID 8573121)
- the compound inhibits the reaction [TNF protein results in increased activity of [NFKB1 protein binds to RELA protein]] (PMID 8573121)
- the compound inhibits the reaction [Reactive Oxygen Species results in increased phosphorylation of PTK2 protein] (PMID 11213483)
- the compound inhibits the reaction [Reactive Oxygen Species results in increased phosphorylation of PXN protein] (PMID 11213483)

Compound: Anethole Trithione (MeSH D000781)
